Caption: Inferred metabolism of C. autoethanogenum. Capital letters in brown denote enzymes. ATP, adenosine triphosphate, ADP, adenosine diphosphate; BDO, 2,3-butanediol; CO, carbon monoxide; CO2, carbon dioxide; FAD, flavin adenine dinucleotide; FADH2 FD_red, ferredoxin (reduced); FD_ox, ferredoxin (oxidized); G3P, 3-phosphoglycerate; GP, glycerone-phosphate; H3PO4, phosphate; NAD, nicotinamide adenine dinucleotide (oxidized); NADH, nicotinamide adenine dinucleotide (reduced); NADP, nicotinamide adenine dinucleotide phosphate (oxidized); NADPH, nicotinamide adenine dinucleotide phosphate (reduced); TCA, tricarboxcylic acid cycle. Note that reaction directionality has not been rigorously determined; in general, directionality is as reported in KEGG reactions. Acetyl-CoA (Wood-Ljungdahl) pathway – Reductive branch. W1 Bifunctional CO dehydrogenase/Acetyl-CoA synthase (CODH/ACS) CAETHG_1620-21, 1608-11, W2 Seleno formate dehydrogenase (Fdh) CAETHG_0084, 2789, W3 Non-seleno formate dehydrogenase (Fdh) CAETHG_2988, W4 Formyl-THF ligase (Fhs) CAETHG_1618, W5 Methenyl-THF cyclohydrolase (FchA) CAETHG_1617, W6 Methylene-THF dehydrogenase (FolD) CAETHG_1616, W7 Methylene-THF reductase (MetF) CAETHG_1614-15. Acetyl-CoA (Wood-Ljungdahl) pathway – Oxidative branch. C Monofunctional CO dehydrogenase CAETHG_3899, 3005, H1 Electron-bifurcating [FeFe] Hydrogenase (HytCBDE1AE2) CAETHG_2798, H2 Other [FeFe] hydrogenases (Hyd) CAETHG_0110, 0120, 1576, 3569, 3841, H3 [NiFe] hydrogenase (Hyd) CAETHG_0862, H4 Hydrogenase maturation factor (HypEDCF) CAETHG_0368-0371. Energy conservation. A F1FO ATPase (AtpIBEFHAGDC) CAETHG_2342-50, N Electron-bifurcating NADH-dependent Fd:NADP oxidoreductase (Nfn) CAETHG_1580, R Rnf complex (RnfCDGEAB) CAETHG_3227-32. Acetate fermentation pathway. Ac1 Phosphotransacetylase (Pta) CAETHG_3358, Ac2 Acetate kinase (Ack) CAETHG_3359. Ethanol fermentation pathway. E1 Bifunctional aldehyde/alcohol dehydrogenase (AdhE) CAETHG_3747, 3748, E2 Aldehyde:Fd oxidoreductase (AOR) CAETHG_0092, 0102, E3 Additional alcohol dehydrogenases (Adh) CAETHG_0555. 2,3-butanediol fermentation pathway. B1 Acetolactate synthase (AlsS) CAETHG_0124-25, 0406, 1740, B2 Acetolactate decarboxylase (BudA) CAETHG_2932, B3 2,3-butanediol dehydrogenase (Bdh) CAETHG_0385, Lactate fermentation pathway. L Lactate dehydrogenase (Ldh) CAETHG_1147. Central pyruvate metabolism. P1 Pyruvate:ferredoxin oxidoreductase (PFOR) CAETHG_0928, 3029, P2 Pyruvate, phosphate dikinase (PPDK) CAETHG_2055, 2909, P3 Pyruvate kinase (Pk) CAETHG_2440-41, P4 Pyruvate carboxylase (Pyc) CAETHG_1594, P5 PEP carboxykinase (PEPCK) CAETHG_2721, P5 Malic enzyme CAETHG_0605, 1055. Incomplete TCA cycle. T1 Citrate synthase CAETHG _2751, T2 Citrate lyase CAETHG_1052-54, 1898–1901, 2480-83, T3 Aconitase (Aco) CAETHG_1051, 2752, T4 Isocitrate dehydrogenase (Idh) CAETHG_2753, T5 Malate dehydrogenase (Mdh) CAETHG_1702, 2478, 2689, T6 Fumarase CAETHG_1902-03, 2062, 2479, T7 Fumarate reductase CAETHG_0344, 1032, 2961. Glycolysis/Gluconeogenesis. PTS Fructose phosphotransferase system (PTS) CAETHG_0142, 0676-73, G1 Fructokinase (Fk) /Fructose-6-phosphate isomerase CAETHG_0166, 0156, G2 1-phosphofructokinase (Pfk1) CAETHG_0143, G3 6-phosphofructokinase (Pfk6) CAETHG_648, 2439, G4 Fructose bisphosphate aldolase (Aldo) CAETHG_2382, G5 Triose-phosphate isomerase (Tpi) CAETHG_1758, G6 Glyceraldehyde-3-phosphate dehydrogenase (GAPDH) CAETHG_1760, 3424, G7 Phosphoglycerate kinase (Pgk) CAETHG_1759, G8 Phosphoglycerate mutase (Pgm) CAETHG_712, 1757, G9 Enolase phosphopyruvate hydratase (Eno) CAETHG_1756.
Paper: Comparison of single-molecule sequencing and hybrid approaches for finishing the genome of Clostridium autoethanogenum and analysis of CRISPR systems in industrial relevant Clostridia. Steven D Brown, et al. Biotechnol Biofuels. 2014;7:40-40. PMC4022347, Figure 2
Pathway figure: Inferred metabolism of C
